MNXR97020: L-cystine/glycine exchanger (cystine in)

Reaction: L-serine [side 1] + L-cystine [side 2] = L-serine [side 2] + L-cystine [side 1]
Mass and charge balanced. Transport between compartments.
Compounds:
- L-serine (MNXM737787; chebi:33384), C3H7NO3, charge 0, SMILES [NH3+][C@@H](CO)C(=O)[O-]
- L-cystine (MNXM927; chebi:35491), C6H12N2O4S2, charge 0, SMILES [NH3+][C@@H](CSSC[C@H]([NH3+])C(=O)[O-])C(=O)[O-]

The same reaction in each source database:
- BiGG CYSTSERex (L-cystine/glycine exchanger (cystine in)): L-Serine [extracellular] + L Cystine C6H12N2O4S2 [cytosol] = L-Serine [cytosol] + L Cystine C6H12N2O4S2 [extracellular]
- VMH CYSTSERex: L-serine [cytosol] + L-cystine [extracellular] => L-serine [extracellular] + L-cystine [cytosol]
